EC 3.4.22.55: caspase-2 (BRENDA) (part 1 of 3)
Reaction: strict requirement for an Asp residue at P1, with Asp316 being essential for proteolytic activity and has a preferred cleavage sequence of Val-Asp-Val-Ala-Asp-/-
Class: Hydrolases > Acting on peptide bonds (peptidases) > Cysteine endopeptidases
Synonyms: C14.006, CASP-2, Casp2, caspase 2, caspase-2, caspase-2L, caspase-2S, ICH-1, ICH-1 protease, ICH-1L/1S, NEDD-2

Garcia-Calvo, M.; Peterson, E.P.; Leiting, B.; Ruel, R.; Nicholson, D.W.; Thornberry, N.A. Inhibition of human caspases by peptide-based and macromolecular inhibitors (1998), J. Biol. Chem., 273, 32608-32613.
Organisms: Homo sapiens
Inhibitors (-): acetyl-DEVD-aldehyde; acetyl-IETD-aldehyde; benzyloxycarbonyl-VAD-fluoromethylketone (t1/2 at 0.001 mM is 40 min); KM-values above 0.01 mM are obtained with acetyl-WEHD-aldehyde, acetyl-YVAD-aldehyde, acetyl-AEVD-aldehyde or cowpox serpin CrmA
Ki: KM-values above 0.01 mM are obtained with acetyl-WEHD-aldehyde, acetyl-YVAD-aldehyde, acetyl-AEVD-aldehyde and cowpox serpin CrmA; 0.00171 mM for acetyl-DEVD-aldehyde (pH 7.5, 25°C); 0.0094 mM for acetyl-IETD-aldehyde (pH 7.5, 25°C)

Garcia-Calvo, M.; Peterson, E.P.; Rasper, D.M.; Vaillancourt, J.P.; Zamboni, R.; Nicholson, D.W.; Thornberry, N.A. Purification and catalytic properties of human caspase family members (1999), Cell Death Differ., 6, 362-369.
Organisms: Homo sapiens
Substrates and products: acetyl-DEHD-7-amido-4-methylcoumarin + H2O -> acetyl-DEHD + 7-amino-4-methylcoumarin (DEHD is the optimal tetrapeptide recognition motif)
pH optimum: 6.5 (reaction with Ac-DEHD-7-amino-4-methylcoumarin)
Purification: recombinant enzyme

Chang, H.Y.; Yang, X. Proteases from cell suicide: functions and regulation of caspases (2000), Microbiol. Mol. Biol. Rev., 64, 821-846.
Organisms: Homo sapiens, Mus musculus
Natural substrates and products: phenotype of animals deficient in caspase-2: increased number of oocytes at birth, and oocytes are less susceptible to doxorubicin-induced apoptosis. B cells are partially resistant to death induction by granzyme B, accelerated apoptosis of facial motor neurons [Mus musculus]; the enzyme is an apoptosis initiator [Homo sapiens]
Substrates and products: the preferred cleavage sequence is DEHD-/- [Homo sapiens]

Thornberry, N.A.; Rano, T.A.; Peterson, E.P.; et al. A combinatorial approach defines specificities of members of the caspase family and granzyme B. Functional relationships established for key mediators of apoptosis (1997), J. Biol. Chem., 272, 17907-17911.
Organisms: Homo sapiens
Substrates and products: the preferred cleavage sequence is DEHD-/-
Post-translational modification: proteolytic modification (the activation site of the caspase is DQQD-/- (P4,P3,P2,P1))

van de Craen, M.; Vandenabeele, P.; Declercq, W.; van den Brande, I.; van Loo, G.; Molemans, F.; Schotte, P.; van Criekinge, W.; Beyaert, R.; Fiers, W. Characterization of seven murine caspase family members (1997), FEBS Lett., 403, 61-69.
Organisms: Mus musculus, Mus musculus C3H/An
Protein: Casp2 (P29594) (C3H/An) [Mus musculus, Mus musculus C3H/An]
Source tissue: heart [Mus musculus]; kidney [Mus musculus]; liver [Mus musculus]; lung [Mus musculus]; skeletal muscle (low activity) [Mus musculus]; spleen [Mus musculus]; testis [Mus musculus]

Talanian, R.V.; Quinlan, C.; Trautz, S.; Hackett, M.C.; Mankovich, J.A.; Banach, D.; Ghayur, T.; Brady, K.D.; Wong, W.W. Substrate specificities of caspase family proteases (1997), J. Biol. Chem., 272, 9677-9682.
Organisms: Homo sapiens
Substrates and products: acetyl-VDQQD-4-nitroanilide + H2O -> acetyl-VDQQD + 4-nitroaniline; acetyl-VDVAD-4-nitroanilide + H2O -> acetyl-VDVAD + 4-nitroaniline; acetyl-VDVADGW-amide + H2O -> ? (preferred peptide substrate); no cleavage of acetyl-YVAD-4-nitroanilide, acetyl-DEVD-4-nitroanilide, acetyl-VEID-4-nitroanilide and acetyl-VQVD-4-nitroanilide
KM: 0.053 mM for acetyl-VDVAD-4-nitroanilide (pH 6.2, 30°C); 0.15 mM for acetyl-VDVADGW-amide (pH 6.2, 30°C); 0.53 mM for acetyl-VDQQD-4-nitroanilide (pH 6.2, 30°C)

Flaws, J.A.; Kugu, K.; Trbovich, A.M.; Desanti, A.; Tilly, K.I.; Hirshfield, A.N.; Tilly, J.L. Interleukin-1 beta-converting enzyme-related proteases (IRPs) and mammalian cell death: dissociation of IRP-induced oligonucleosomal endonuclease activity from morphological apoptosis in granulosa cells of the ovarian follicle (1995), Endocrinology, 136, 5042-5053.
Organisms: Rattus norvegicus
Protein: Casp2 (P55215)
Source tissue: ovary

Wang, L.; Miura M.; Bergeron, L.; Zhu, H.; Yuan, J. Ich-1, an Ice/ced-3-related gene, encodes both positive and negative regulators of programmed cell death (1994), Cell, 78, 739-750.
Organisms: Homo sapiens
Protein: CASP2 (P42575)
Source tissue: brain fetal

Xue, D.; Shaham, S.; Horvitz, H.R. The Caenorhabditis elegans cell-death protein CED-3 is a cysteine protease with substrate specificities similar to those of the human CPP32 protease (1996), Genes Dev., 10, 1073-1083.
Organisms: Homo sapiens
Protein: CASP2 (P42575)

Kumar, S.; Kinoshita, M.; Noda, M.; Copeland, N.G.; Jenkins, N.A. Induction of apoptosis by the mouse Nedd2 gene, which encodes a protein similar to the product of the Caenorhabditis elegans cell death gene ced-3 and the mammalian IL-1 beta-converting enzyme (1994), Genes Dev., 8, 1613-1626.
Organisms: Mus musculus, Mus musculus BALB/c
Protein: Casp2 (P29594) (BALB/c) [Mus musculus, Mus musculus BALB/c]

Kumar, S.; Tomooka, Y.; Noda, M. Identification of a set of genes with developmentally down-regulated expression in the mouse brain (1992), Biochem. Biophys. Res. Commun., 185, 1155-1161.
Organisms: Mus musculus
Protein: Casp2 (P29594)
Source tissue: kidney kidney cortex

Kaushal, G.P.; Singh, A.B.; Shah, S.V. Identification of gene family of caspases in rat kidney and altered expression in ischemia-reperfusion injury (1998), Am. J. Physiol., 274, F587-F595.
Organisms: Rattus norvegicus
Protein: Casp2 (P55215)

Johnson, A.L.; Bridgham, J.T.; Bergeron, L.; Yuan, J. Characterization of the avian Ich-1 cDNA and expression of Ich-1L mRNA in the hen ovary (1997), Gene, 192, 227-233.
Organisms: Gallus gallus
Protein: CASP2 (Q98943)
Source tissue: ovarian granulosa cell

Mancini, M.; Machamer, C.E.; Roy, S.; Nicholson, D.W.; Thornberry, N.A.; Casciola-Rosen, L.A.; Rosen, A. Caspase-2 is localized at the Golgi complex and cleaves golgin-160 during apoptosis (2000), J. Cell. Biol., 149, 603-612.
Organisms: Homo sapiens
Substrates and products: golgin-160 + H2O -> p163 fragment + ? (cleavage site is ESPD59G)
Localisation: Golgi apparatus (the enzyme is associated with the cytoplasmic face of Golgi membranes); nucleus
Source tissue: HeLa cell

Colussi, P.A.; Harvey, N.L.; Shearwin-Whyatt, L.M.; Kumar, S. Conversion of procaspase-3 to an autoactivating caspase by fusion to the caspase-2 prodomain (1998), J. Biol. Chem., 273, 26566-26570.
Organisms: Mus musculus
Localisation: cytoplasm (both precursor and processed caspase-2 localize to the cytoplasmic and nuclear compartments); nucleus (both precursor and processed caspase-2 localize to the cytoplasmic and nuclear compartments. Nuclear localization is strictly dependent on the presence of the prodomain)

Baliga, B.C.; Colussi, P.A.; Read, S.H.; Dias, M.M.; Jans, D.A.; Kumar, S. Role of prodomain in importin-mediated nuclear localization and activation of caspase-2 (2003), J. Biol. Chem., 278, 4899-4905.
Organisms: Mus musculus
Localisation: nucleus (the enzyme contains a classical nuclear localization signal at the C terminus of the prodomain which is recognized by the importin alpha/beta dimer)
Variants: K152A (mutant enzyme with strikingly altered caspase-2 localization. Whereas caspase-2 characteristically accumulates in the nucleus forming dots or filaments, the mutant enzyme is mostly localized outside and exclusively of the nucleus forming dot-like aggregates. K152A mutants can also kill transfected cells at comparable levels to the wild-type version); caspase prodomain-DELTA25 mutant is slightly less effective than wild-type caspase-2, inducing cell death of about 70% of transfected cells. Caspase prodomain-DELTA25 mutant cannot kill due to its impaired nuclear localization

Li, H.; Bergeron, L.; Cryns, V.; Pasternack, M.S.; Zhu, H.; Shi, L.; Greenberg, A.; Yuan, J. Activation of caspase-2 in apoptosis (1997), J. Biol. Chem., 272, 21010-21017.
Organisms: Homo sapiens
Activators (+): the enzyme is activated during apoptosis by a caspase-3 (CPP32)-like protease. When cells are induced to undergo apoptosis, endogenous caspase-2 is first cleaved into three fragments of 32000-33000 Da and 14000 Da, which are then further processed into 18000 Da and 12000 Da active subunits
Source tissue: HeLa cell; JURKAT cell
Post-translational modification: proteolytic modification (the enzyme is activated during apoptosis by a caspase-3 (CPP32)-like protease. When cells are induced to undergo apoptosis, endogenous caspase-2 is first cleaved into three fragments of 32000-33000 Da and 14000 Da, which are then further processed into 18000 Da and 12000 Da active subunits)

Zhivotovsky, B.; Orrenius, S. Caspase-2 function in response to DNA damage (2005), Biochem. Biophys. Res. Commun., 331, 859-867.
Organisms: Homo sapiens
Protein: CASP2 (P42575)
Substrates and products: alpha-II-spectrin + H2O -> ?; golgin-160 + H2O -> ?; PKC-delta + H2O -> ? (in JURKAT cells); VDVAD + H2O -> ?
Activators (+): 2-chloro-2'-deoxyadenosine; cyclin D3; p53-inducible death domain-containing protein (PIDD); p73
Inhibitors (-): glucocorticoid modulatory element-binding protein 1 (GMEB1, endogenous inhibitor of pro-caspase-2 activation); SP600125 (inhibits caspase-2 partially); Z-Val-Asp(OMe)-Val-Ala-Asp(OMe)-CH2F
Localisation: cytoplasm (soluble); Golgi apparatus; mitochondrion; nucleus
Source tissue: astrocytoma cell; brain (embryonic and adult); brain (embryonic and adult, highest expression in embryonic brain); heart; HeLa cell; JURKAT cell; kidney; THP-1 cell; thymus (adult); U-937 cell
Subunits: dimer (active form); monomer (inactive form)
Molecular weight: 51000 Da (monomer, inactive form, pro-caspase-2)
Application: diagnostics (high level of inactive, non-processed caspase-2 together with caspase-3 is used as a predictor of survival and complete remission in adults with acute myeloblastic or lymphoblastic leukemias)
Names used: caspase-2; caspase-2L (435 amino acids, overexpression induces cell death); caspase-2S (312 amino acids, overexpression suppresses cell death)

Zheng, S.; Turner, T.T.; Lysiak, J.J. Caspase 2 activity contributes to the initial wave of germ cell apoptosis during the first round of spermatogenesis (2006), Biol. Reprod., 74, 1026-1033.
Organisms: Mus musculus, Mus musculus C57BL/6
Protein: Casp2 (P29594) (male C57BL/6) [Mus musculus, Mus musculus C57BL/6]
Inhibitors (-): Z-Val-Asp(OMe)-Val-Ala-Asp(OMe)-CH2F (z-VDVAD-fmk, 0.06 mM in DMSO) [Mus musculus]
Localisation: cytoplasm [Mus musculus]; mitochondrion [Mus musculus]; nucleus [Mus musculus]
Source tissue: germ cell [Mus musculus]; testis [Mus musculus]
Subunits: dimer (active form, 1 * 34000 + 1 * 18000, SDS-PAGE) [Mus musculus]; monomer (inactive form, 1 * 48000, SDS-PAGE) [Mus musculus]
Molecular weight: 18000 Da (active form, 1 * 34000 + 1 * 18000, SDS-PAGE) [Mus musculus]; 34000 Da (active form, 1 * 34000 + 1 * 18000, SDS-PAGE) [Mus musculus]; 48000 Da (monomer, pro-caspase-2, inactive form, SDS-PAGE) [Mus musculus]
Names used: caspase-2 [Mus musculus]

Tyagi, A.; Singh, R.P.; Agarwal, C.; Agarwal, R. Silibinin activates p53-caspase-2 pathway and causes caspase-mediated cleavage of Cip1/p21 in apoptosis induction in bladder transitional-cell papilloma RT4 cells: evidence for a regulatory loop between p53 and caspase-2 (2006), Carcinogenesis, 27, 2269-2280.
Organisms: Homo sapiens
Protein: CASP2 (P42575)
Substrates and products: BID + H2O -> ?; Cip1/p21 Bid + H2O -> ?
Activators (+): silibinin (caspase-2 and caspase-8 can activate each other in response to silibinin)
Inhibitors (-): pifithrin-alpha; Z-Leu-Glu(OMe)-Thr-Asp(OMe)-CH2F; Z-Val-Asp(OMe)-Val-Ala-Asp(OMe)-CH2F
Localisation: mitochondrion
Source tissue: bladder; RT4 cell
Subunits: dimer (1 * 13000 + 1 * ?, active form, SDS-PAGE)
Molecular weight: 13000 Da (1 * 13000 + 1 * ?, active form, SDS-PAGE)
Names used: caspase-2

Kong, J.Y.; Rabkin, S.W. Cytoskeletal actin degradation induced by lovastatin in cardiomyocytes is mediated through caspase-2 (2004), Cell Biol. Int., 28, 781-790.
Organisms: Gallus gallus
Protein: CASP2 (Q98943)
Inhibitors (-): z-VDVAD-fmk
Source tissue: cardiomyocyte; heart
Names used: caspase-2

Shin, S.; Lee, Y.; Kim, W.; Ko, H.; Choi, H.; Kim, K. Caspase-2 primes cancer cells for TRAIL-mediated apoptosis by processing procaspase-8 (2005), EMBO J., 24, 3532-3542.
Organisms: Homo sapiens
Protein: CASP2 (P42575)
Substrates and products: procaspase-8 + H2O -> processed procaspase-8 (processing occurs between the large and small subunits; product: p43/41 form)
Activators (+): when protein kinase CK2 activity is low, procaspase-2 is dephosphorylated, dimerized, and activated in a PIDDosome-independent manner
Inhibitors (-): protein kinase CK2 (phosphorylates procaspase-2 directly at serine-157. When protein kinase CK2 activity is low, procaspase-2 is dephosphorylated, dimerized, and activated in a PIDDosome-independent manner); Z-Val-Asp(OMe)-Val-Ala-Asp(OMe)-CH2F
Source tissue: HCE-4 cell (human esophageal cancer cell line); HCE-7 cell (human esophageal cancer cell line); HCT-116 cell (human colon cancer cell line); LN-319 cell (human malignant glioma cell line); SW-480 cell (human colon cancer cell line); TE-2 cell (human esophageal cancer cell line)
Variants: C320A (forms a dimer only when cell are treated with DRB); S157A/C320A (nonphosphorylatable, dimerizes constitutively)
Subunits: dimer (active form, SDS-PAGE)
Names used: caspase-2

Cheung, H.H.; Lynn Kelly, N.; Liston, P.; Korneluk, R.G. Involvement of caspase-2 and caspase-9 in endoplasmic reticulum stress-induced apoptosis: a role for the IAPs (2006), Exp. Cell Res., 312, 2347-2357.
Organisms: Homo sapiens
Protein: CASP2 (P42575)
Substrates and products: poly(ADP-ribose) polymerase + H2O -> ?; VDVAD-4-nitroanilide + H2O -> ? (37°C, pH 8.0, 1 mM DTT)
Inhibitors (-): Z-Val-Asp(OMe)-Val-Ala-Asp(OMe)-CH2F
Localisation: endoplasmic reticulum
Source tissue: HeLa cell (HeLa cervical carcinoma cell)
Names used: caspase-2

Ho, P.K.; Jabbour, A.M.; Ekert, P.G.; Hawkins, C.J. Caspase-2 is resistant to inhibition by inhibitor of apoptosis proteins (IAPs) and can activate caspase-7 (2005), FEBS J., 272, 1401-1414.
Organisms: Homo sapiens
Protein: CASP2 (P42575)
Substrates and products: Ac-DEVD-7-amino-4-trifluoromethyl coumarin + H2O -> 7-amino-4-trifluoromethyl coumarin + Ac-DEVD (37°C, pH 7.0, 10 mM dithiothreitol); BID + H2O -> ? (37°C, pH 7.0, 10 mM dithiothreitol); catalytically inactive pro-caspase-2 + H2O -> caspase-2 (37°C, pH 7.0, 10 mM dithiothreitol); PARP is not cleaved; pro-caspase-7 + H2O -> caspase-7 (37°C, pH 7.0, 10 mM dithiothreitol); Z-VDVAD-7-amino-4-trifluoromethyl coumarin + H2O -> 7-amino-4-trifluoromethyl coumarin + Z-VDVAD (37°C, pH 7.0, 10 mM dithiothreitol)
Inhibitors (-): caspase-2 is not subject to inhibition by members of the IAP family of apoptosis inhibitors
Variants: C303A (inactive); D152A (pro-caspase mutant, like the wild-type, this mutant is efficiently processed between the large and the small subunit, however, it is not further processed to seperate the prodomain from the large subunit); D316A (fusion of the linker to the large subunit, toxic when expressed in yeast); D316A/D330A (abolishes auto-processing and reduces enzymatic activity dramatically, 840fold decrease in activity); D330A (fusion of the linker to the small subunit, slightly greater deleterious effect on enzyme activity than fusion to the large subunit (D316A), toxic when expressed in yeast)
Subunits: dimer (acive form, SDS-PAGE); monomer (inactive form, SDS-PAGE)
Cloning: expression in Saccharomyces cerevisiae and Escherichia coli
Purification: recombinant protein from Escherichia coli
Names used: caspase-2

Cristobal, J.; Stockert, J.C.; Villanueva, A.; Rello-Varona, S.; Juarranz, A.; Canete, M. Caspase-2: a possible trigger of apoptosis induced in A-549 tumor cells by ZnPc photodynamic treatment (2006), Int. J. Oncol., 28, 1057-1063.
Organisms: Homo sapiens
Protein: CASP2 (P42575)
Activators (+): photodynamic treatment, incubation with zinc(II)-phthalocyanine (0.0005 mM and 0.001 mM)and irradiated with red light
Localisation: Golgi apparatus
Source tissue: A-549 cell (human lung adenocarcinoma cell)
Names used: caspase-2

Wagner, K.W.; Engels, I.H.; Deveraux, Q.L. Caspase-2 can function upstream of bid cleavage in the TRAIL apoptosis pathway (2004), J. Biol. Chem., 279, 35047-35052.
Organisms: Homo sapiens
Protein: CASP2 (P42575)
Substrates and products: DEVD-AFC + H2O -> DEVD + AFC
Inhibitors (-): siRNA directed at caspase-2, inhibits TRAIL-induced cell death; z-VDVAD-fmk
Localisation: mitochondrion
Source tissue: HCT-116 cell (human colon adenocarcinoma cell); HeLa cell (human cervix adenocarcinoma cell); T3M4 cell (human pancreatic cancer cell)
Names used: caspase-2

Enoksson, M.; Robertson, J.D.; Gogvadze, V.; Bu, P.; Kropotov, A.; Zhivotovsky, B.; Orrenius, S. Caspase-2 permeabilizes the outer mitochondrial membrane and disrupts the binding of cytochrome c to anionic phospholipids (2004), J. Biol. Chem., 279, 49575-49578.
Organisms: Homo sapiens
Protein: CASP2 (P42575)
Substrates and products: liposomes + H2O -> permealized liposomes (22°C)
Activators (+): genotoxic stress
Localisation: mitochondrion
Source tissue: JURKAT cell (JURKAT T-lymphocyte)
Variants: C303A (catalytically inactive); D316G (uncleavable)
Cloning: wild-type, mutants C303A and D316G are expressed in Escherichia coli
Names used: caspase-2

Iwanaga, N.; Kamachi, M.; Aratake, K.; Izumi, Y.; Ida, H.; Tanaka, F.; Tamai, M.; Arima, K.; Nakamura, H.; Origuchi, T.; Kawakami, A.; Eguchi, K. Regulation of alternative splicing of caspase-2 through an intracellular signaling pathway in response to pro-apoptotic stimuli (2005), J. Lab. Clin. Med., 145, 105-110.
Organisms: Homo sapiens
Protein: CASP2 (P42575)
Activators (+): etoposide, staurosporine, pacritaxel and cyclohexamide treatment promotes exon 9-inclusion, increasing the ratio of caspase-2S to caspase-2L
Source tissue: U-937 cell
Names used: caspase-2; caspase-2L (lacks exon 9 after splicing of caspase-2); caspase-2S (contains exon 9 after splicing of caspase-2)

Bonzon, C.; Bouchier-Hayes, L.; Pagliari, L.J.; Green, D.R.; Newmeyer, D.D. Caspase-2-induced apoptosis requires bid cleavage: a physiological role for bid in heat shock-induced death (2006), Mol. Biol. Cell, 17, 2150-2157.
Organisms: Mus musculus, Xenopus laevis
Protein: Casp2 (P29594) [Mus musculus]; casp2.L (Q9IB67) [Xenopus laevis]
Substrates and products: BID + H2O -> ? (product: Bid is cleaved at D59) [Mus musculus, Xenopus laevis]; VDVADAFC + H2O -> VDVAD + AFC [Mus musculus, Xenopus laevis]
Inhibitors (-): Q-VD-OPH (0.02 mM) [Mus musculus, Xenopus laevis]; zVAD-fmk (0.05 mM) [Mus musculus]
Localisation: mitochondrion [Mus musculus, Xenopus laevis]
Source tissue: liver [Mus musculus]; oocyte [Xenopus laevis]
Cloning: expressed in Jurkat cells [Mus musculus]
Names used: caspase-2 [Mus musculus, Xenopus laevis]

Logette, E.; Le Jossic-Corcos, C.; Masson, D.; Solier, S.; Sequeira-Legrand, A.; Dugail, I.; Lemaire-Ewing, S.; Desoche, L.; Solary, E.; Corcos, L. Caspase-2, a novel lipid sensor under the control of sterol regulatory element binding protein 2 (2005), Mol. Cell. Biol., 25, 9621-9631.
Organisms: Homo sapiens
Protein: CASP2 (P42575)
Activators (+): lovastatin (0.05 mM for 24 h, increases caspase-2 gene expression); sterol regulatory element binding protein 2 (increases caspase-2 gene expression)
Source tissue: HCT-116 cell (colon carcinoma cell line); HeLa cell (cervical carcinoma cell line); Hep-G2 cell (hepatoma cell line)
Names used: caspase-2

Tu, S.; McStay, G.P.; Boucher, L.M.; Mak, T.; Beere, H.M.; Green, D.R. In situ trapping of activated initiator caspases reveals a role for caspase-2 in heat shock-induced apoptosis (2006), Nat. Cell Biol., 8, 72-77.
Organisms: Mus musculus
Protein: Casp2 (P29594)
Activators (+): heat shock, UV irradiation and anti-Fas treatment activate caspase-2; RAIDD (adapter molecule, is required for caspase-2 activation after heat shock in splenocytes)
Inhibitors (-): bVAD-fmk; VAD-fmk
Source tissue: MEF cell; splenocyte
Names used: caspase-2

Filomenko, R.; Prévotat, L.; Rébé, C.; Cortier, M.; Jeannin, J.F. ; Solary, E. ; Bettaieb, A. Caspase-10 involvement in cytotoxic drug-induced apoptosis of tumor cells (2006), Oncogene, 2006, 1-11.
Organisms: Homo sapiens
Protein: CASP2 (P42575)
Activators (+): caspase-10 (is required for effective processing of caspase-2)
Source tissue: HEK-293T cell; HeLa cell
Names used: caspase-2

Peluffo, M.C.; Bussmann, L.; Stouffer, R.L.; Tesone, M. Expression of caspase-2, -3, -8 and -9 proteins and enzyme activity in the corpus luteum of the rat at different stages during the natural estrous cycle (2006), Reproduction, 132, 465-475.
Organisms: Rattus norvegicus
Protein: Casp2 (P55215) (adult female Sprague-Dawley rat)
Localisation: cytoplasm; nucleus
Source tissue: corpus luteum (at estrus, activity is 7.6fold greater in the old corpus luteum compared to new corpus luteum); corpus luteum (immunostaining for caspase-2 increases as the luteal phase progresses); endothelial cell (immunostaining for caspase-2 increases as the luteal phase progresses); ovary
Names used: caspase-2

Lysiak, J.J.; Zheng, S.; Woodson, R.; Turner, T.T. Caspase-9-dependent pathway to murine germ cell apoptosis: mediation by oxidative stress, BAX, and caspase 2 (2007), Cell Tissue Res., 328, 411-419.
Organisms: Mus musculus
Natural substrates and products: caspase 2 is involved in ischemia-reperfusion-induced germ-cell-specific apoptosis
Localisation: cytoplasm (shift of caspase 2 from the cytoplasm in the sham-operated testis to the mitochondria in the testis after torsion); mitochondrion (shift of caspase 2 from the cytoplasm in the sham-operated testis to the mitochondria in the testis after torsion)
Source tissue: testis (shift of caspase 2 from the cytoplasm in the sham-operated testis to the mitochondria in the testis after torsion)

VanOosten, R.L.; Earel, J.K.; Griffith, T.S. Histone deacetylase inhibitors enhance Ad5-TRAIL killing of TRAIL-resistant prostate tumor cells through increased caspase-2 activity (2007), Apoptosis, 12, 561-571.
Organisms: Homo sapiens
Source tissue: ALVA-31 cell (histone deacetylase inhibition leads to decreased protein kinase casein kinase 2 activity, which is followed by caspase-2 activation and partial cleavage of caspase-8 that sensitizes the tumor cell to TRAIL-induced apoptosis); DU-145 cell (histone deacetylase inhibition leads to decreased protein kinase casein kinase 2 activity, which is followed by caspase-2 activation and partial cleavage of caspase-8 that sensitizes the tumor cell to TRAIL-induced apoptosis); LNCaP cell (histone deacetylase inhibition leads to decreased protein kinase casein kinase 2 activity, which is followed by caspase-2 activation and partial cleavage of caspase-8 that sensitizes the tumor cell to TRAIL-induced apoptosis)

Sapet, C.; Simoncini, S.; Loriod, B.; Puthier, D.; Sampol, J.; Nguyen, C.; Dignat-George, F.; Anfosso, F. Thrombin-induced endothelial microparticle generation: identification of a novel pathway involving ROCK-II activation by caspase-2 (2006), Blood, 108, 1868-1876.
Organisms: Homo sapiens
Source tissue: HMEC-1 cell (thrombin initiates EMP generation from the human microvascular endothelial cell line HMEC-1. Caspase-2 plays a role in release of endothelial microparticles by controlling the proteolytic activation of ROCK-II)

Taghiyev, A.F.; Guseva, N.V.; Glover, R.A.; Rokhlin, O.W.; Cohen, M.B. TSA-induced cell death in prostate cancer cell lines is caspase-2 dependent and involves the PIDDosome (2006), Cancer Biol. Ther., 5, 1199-1205.
Organisms: Homo sapiens
Natural substrates and products: caspase-2 initiates caspase cascade after trichostatin A treatment and involves the formation of the PIDDosome (a complex of caspase-2-CRADD/RAIDD-PIDD)
Localisation: cytosol
Source tissue: DU-145 cell; LNCaP cell

Jangi, S.M.; Diaz-Perez, J.L.; Ochoa-Lizarralde, B.; Martin-Ruiz, I.; Asumendi, A.; Perez-Yarza, G.; Gardeazabal, J.; Diaz-Ramon, J.L.; Boyano, M.D. H1 histamine receptor antagonists induce genotoxic and caspase-2-dependent apoptosis in human melanoma cells (2006), Carcinogenesis, 27, 1787-1796.
Organisms: Homo sapiens
Inhibitors (-): benzyloxycarbonyl-VDVAD-fluoromethylketone
Source tissue: acute T-lymphocytic leukemia cell (treatment of melanoma cells with terfenadine induced DNA damage and caspases 2 activation. A selective inhibitor of caspase-2 (benzyloxycarbonyl-VDVAD-fluoromethylketone) protects melanoma cells from terfenadine-induced apoptosis)

Hanoux, V.; Pairault, C.; Bakalska, M.; Habert, R.; Livera, G. Caspase-2 involvement during ionizing radiation-induced oocyte death in the mouse ovary (2007), Cell Death Differ., 14, 671-681.
Organisms: Mus musculus
Source tissue: ovary (caspase-2L activationis induced by ionizing radiation (0.5 Gy) in the 1 day postpartum. Caspase-2-dependent activation of the mitochondrial apoptotic pathway is one of the mechanisms involved in the genotoxic stress-induced depletion of the primordial follicle pool)

Yeung, B.H.; Huang, D.C.; Sinicrope, F.A. PS-341 (bortezomib) induces lysosomal cathepsin B release and a caspase-2-dependent mitochondrial permeabilization and apoptosis in human pancreatic cancer cells (2006), J. Biol. Chem., 281, 11923-11932.
Organisms: Homo sapiens
Natural substrates and products: caspase-2 activation regulates PS-341-induced mitochondrial depolarization and apoptosis, suggesting that caspase-2 can serve as a link between lysosomal and mitochondrial permeabilization
Source tissue: BxPC-3 cell (PS-341 (bortezomib) induces a dose-dependent apoptosis in association with reactive oxygen species generation and cleavage of caspase-2 to its 33- and 14-kDa fragments. PS-341-induced caspase-2 activation is attenuated by a selective pharmacological inhibitor of cathepsin B (R-3032). Caspase-2 regulates mitochondrial permeability)

Mohan, J.; Gandhi, A.A.; Bhavya, B.C.; Rashmi, R.; Karunagaran, D.; Indu, R.; Santhoshkumar, T.R. Caspase-2 triggers Bax-Bak-dependent and -independent cell death in colon cancer cells treated with resveratrol (2006), J. Biol. Chem., 281, 17599-17611.
Organisms: Homo sapiens, Mus musculus
Source tissue: fibroblast (embryonic fibroblasts deficient for both Bax and Bak indicate the contribution of both Bax and Bak in mediating cell death induced by resveratrol and the existence of Bax/Bak-independent cell death possibly through caspase-8- or caspase-2-mediated mitochondria-independent downstream caspase processing) [Mus musculus]; HCT-116 cell (caspase-2 activation occurs upstream of mitochondria in resveratrol-treated cells. The activated caspase-2 triggers mitochondrial apoptotic events by inducing conformational changes in Bax/Bak with subsequent release of cytochrome c, apoptosis-inducing factor, and endonuclease G. Caspase-2 contributes toward the mitochondrial translocation of Bid) [Homo sapiens]

Cao, X.; Bennett, R.L.; May, W.S. c-Myc and caspase-2 are involved in activating Bax during cytotoxic drug-induced apoptosis (2008), J. Biol. Chem., 283, 14490-14496.
Organisms: Homo sapiens
Source tissue: A-549 cell (expression of c-Myc and caspase-2 are crucial for cytochrome c release from mitochondria during cytotoxic stress. Caspase-2 is important for cytosolic Bax to integrate into the outer mitochondrial membrane); U2-OS cell

Upton, J.P.; Austgen, K.; Nishino, M.; Coakley, K.M.; Hagen, A.; Han, D.; Papa, F.R.; Oakes, S.A. Caspase-2 cleavage of BID is a critical apoptotic signal downstream of endoplasmic reticulum stress (2008), Mol. Cell. Biol., 28, 3943-3951.
Organisms: Mus musculus
Natural substrates and products: BID + H2O -> ? (caspase-2 cleaves BID in response 16 to endoplasmic reticulum stress. Resistance to endoplasmic reticulum stress-induced apoptosis can be conferred by inhibiting caspase-2 activity)
Substrates and products: BID + H2O -> ?
Inhibitors (-): Cbzl-VDVAD-fluoromethylketone (caspase-2 cleaves BID in response 16 to endoplasmic reticulum stress. Resistance to endoplasmic reticulum stress-induced apoptosis can be conferred by inhibiting caspase-2 activity)
Source tissue: fibroblast

Ho, L.H.; Read, S.H.; Dorstyn, L.; Lambrusco, L.; Kumar, S. Caspase-2 is required for cell death induced by cytoskeletal disruption (2008), Oncogene, 27, 3393-3404.
Organisms: Mus musculus
Source tissue: fibroblast (caspase-2 is required for apoptosis induced by cytoskeletal disruption. Caspase-2 mediates apoptosis via Piddosome, Bid and Bax activation, and cytochrome c release)

Baptiste-Okoh, N.; Barsotti, A.M.; Prives, C. A role for caspase 2 and PIDD in the process of p53-mediated apoptosis (2008), Proc. Natl. Acad. Sci. USA, 105, 1937-1942.
Organisms: Homo sapiens
Source tissue: NCI-H1299 cell caspase 2 activation is required for release of cytochrome c and cell death

Karki, P.; Dahal, G.R.; Shin, S.Y.; Lee, J.S.; Cho, B.; Park, I.S. Efficient cleavage of Bid and procaspase-7 by caspase-2 at lower pH (2008), Protein Pept. Lett., 15, 1044-1049.
Organisms: Homo sapiens
Reaction and mechanism: strict requirement for an Asp residue at P1, with Asp316 being essential for proteolytic activity and has a preferred cleavage sequence of Val-Asp-Val-Ala-Asp-/- (catalysis is mediated by a mechanism involving a catalytic dyad composed of a cysteine residue as the catalytic nucleophile and a histidine residue)
Natural substrates and products: procaspase-7 + H2O -> caspase-7 + ? (activation)
Substrates and products: procaspase-7 + H2O -> caspase-7 + ? (activation by cleavage at Asp198 and Asp206); VDVAD-7-amido-4-methylcoumarin + H2O -> VDVAD + 7-amino-4-methylcoumarin
Metals and ions: NaCl (activates at 50 mM, the enzyme is stable until 150 mM NaCl)
Source tissue: neuroblastoma cell; SK-N-BE(2) cell
pH optimum: 6.5-7.2
Temperature optimum: 30 °C (assay at)
Cloning: expression of procaspase-2 in Escherichia coli strain BL21(DE3)
Purification: recombinant procaspase-2 from Escherichia coli strain BL21(DE3) by nickel affinity and ion exchange chromatography to over 95%

Chae, S.S.; Yoo, C.B.; Jo, C.; Yun, S.M.; Jo, S.A.; Koh, Y.H. Caspases-2 and -8 are involved in the presenilin1/gamma-secretase-dependent cleavage of amyloid precursor protein after the induction of apoptosis (2010), J. Neurosci. Res., 88, 1926-1933.
Organisms: Homo sapiens
Inhibitors (-): Z-Val-Asp-Val-Ala-Asp-fluoromethylketone
Function: physiological function (caspases-2 and -8 are involved in the presenilin1/gamma-secretase-dependent cleavage of amyloid precursor protein after the induction of apoptosis)
Source tissue: H4 neuroglioma cell
Names used: caspase-2

Chan, K.M.; Rajab, N.F.; Siegel, D.; Din, L.B.; Ross, D.; Inayat-Hussain, S.H. Goniothalamin induces coronary artery smooth muscle cells apoptosis: the p53-dependent caspase-2 activation pathway (2010), Toxicol. Sci., 116, 533-548.
Organisms: Homo sapiens
Inhibitors (-): Z-Val-Ala-Asp-fluoromethylketone (pan-caspase inhibitor)
Function: physiological function (The increased expression of PIDD (p53-induced protein with a death domain) induced by p53 forms a complex with RAIDD and caspase-2 (termed a PIDDosome), which activates the protease. The processed caspase-2 acts as a canonical caspase in the mitochondrial-mediated pathway triggering cytochrome c release. Once released to the cytoplasm, cytochrome c binds to APAF-1 to form a wheel-like complex, the apoptosome, resulting in the activation of caspase-9 and subsequent cleavage of downstream caspases including caspase-3.)
Source tissue: coronary artery smooth muscle cell
Names used: caspase-2